Increased, prolactin secretion leads to Increased, hyperplasia (mammary gland)
Key event relationship 1122, AOP-Wiki
Upstream event: Increased, prolactin secretion
Downstream event: Increased, hyperplasia (mammary gland)

Part of:
- Anti-dopaminergic activity leading to mammary adenomas and carcinomas in the SD rat (AOP 170)